CNKSR3 (Homo sapiens): relations recorded in Comparative Toxicogenomics Database
Gene-to-gene relations here were derived automatically, often by joining two papers through a shared chemical. They need not mean that one gene acts on the other.

CNKSR3 has its expression controlled by EGF [PMID 24758408]; NOG [PMID 27188386]; TGFB1 [PMID 30165855].
CNKSR3 has its state changed by AQP7 [PMID 11972053, 32406909]; AQP9 [PMID 11972053, 19341753, 32406909]; AS3MT [PMID 28537708, 32406909]; CTSL [PMID 23968587, 32406909]; GSTO1 [PMID 16930657, 32406909]; PNP [PMID 12928150, 19248796, 32406909]; SLCO1B1 [PMID 16479312, 32406909].
CNKSR3 is affected by (-)-epigallocatechin 3-gallate [PMID 22079256]; 17beta-estradiol [PMID 22574217, 24758408, 30165855, 31614463]; CGP 52608 [PMID 28238834]; N(alpha)-methyl-L-tryptophan [PMID 31054353]; S-(1,2-dichlorovinyl)-L-cysteine [PMID 35811015]; Zinc deficiency [PMID 18593933]; aflatoxin B1 [PMID 22100608, 28458013]; all-trans-retinoic acid [PMID 20488242, 21934132, 23724009]; aristolochic acid A [PMID 33212167]; arsenite(3-) [PMID 32406909]; benzo[a]pyrene [PMID 20064835, 27901495, 32234424]; benzo[a]pyrene diol epoxide I [PMID 20382639]; caffeine [PMID 35688186]; carbamazepine [PMID 25979313]; cisplatin [PMID 27392435]; cobalt dichloride [PMID 19320972]; copper(II) sulfate [PMID 19549813]; dexamethasone [PMID 25047013]; dioxygen [PMID 26516004]; dorsomorphin [PMID 27188386]; doxorubicin [PMID 29803840]; formaldehyde [PMID 20655997]; hydrogen peroxide [PMID 20044591]; leflunomide [PMID 28988120]; lipopolysaccharide [PMID 35811015].
CNKSR3 is affected by melphalan [PMID 22363485]; pentanal [PMID 26079696]; phenobarbital [PMID 19159669]; potassium chromate [PMID 22079256]; temozolomide [PMID 31758290]; trichostatin A [PMID 24935251, 26272509, 27188386]; triclosan [PMID 30510588]; valproic acid [PMID 24935251, 25979313].
CNKSR3 is in a complex with G3BP1; RORA.